Organism: Pseudomonas aeruginosa PAO1
Source: PAMDB

## Proteins
2,3,4,5-tetrahydropyridine-2,6-dicarboxylate N-succinyltransferase (dapD, PA3666); 2-keto-3-deoxy-L-rhamnonate aldolase (rhmA, PA4128); 2-oxoglutarate dehydrogenase E1 component (sucA, PA1585); 3'(2'),5'-bisphosphate nucleotidase cysQ (cysQ, PA5175); 3-ketoacyl-CoA thiolase (fadA, PA3013); 5,10-methylenetetrahydrofolate reductase (metF, PA0430); 6-phosphogluconolactonase (pgl, PA3182); 8-amino-7-oxononanoate synthase (bioF, PA0501); Acetate kinase (ackA, PA0836); Acetyl-CoA acetyltransferase (atoB, PA2001); Acetyl-coenzyme A carboxylase carboxyl transferase subunit alpha (accA, PA3639); Acetyl-coenzyme A carboxylase carboxyl transferase subunit beta (accD, PA3112); Acetyl-coenzyme A synthetase (acs, PA0887); Aconitate hydratase 1 (acnA, PA1562); Aconitate hydratase 2 (acnB, PA1787); Adenylyl-sulfate kinase (cysC, PA1393); Alkaline phosphatase (phoA, PA3296); Aspartate-semialdehyde dehydrogenase (asd, PA3117); Beta-ketoadipyl-CoA thiolase (paaJ, PA0228); Bifunctional protein folD (folD, PA1796); Carbamate kinase (arcC, PA5173); Citrate synthase (gltA, PA1580); acetylpolyamine aminohydrolase (aphA, PA1409); D-3-phosphoglycerate dehydrogenase (serA, PA0316); D-lactate dehydrogenase_ (ldhA, PA0927); Diaminopimelate decarboxylase (lysA, PA5277); Diaminopimelate epimerase (dapF, PA5278); Dihydrolipoyllysine-residue acetyltransferase component of pyruvate dehydrogenase complex (aceF, PA5016); Dihydrolipoyllysine-residue succinyltransferase component of 2-oxoglutarate dehydrogenase complex (sucB, PA1586); Enolase (eno, PA3635); Fatty acid oxidation complex subunit alpha (fadB, PA3014); Formate dehydrogenase, nitrate-inducible, major subunit (fdnG, PA4812); Fructose-1,6-bisphosphatase class 1 (fbp, PA5110); Fumarate hydratase class II (fumC, PA0854); Galactitol-specific phosphotransferase enzyme IIA component (gatA, PA4483); Galactitol-specific phosphotransferase enzyme IIB component (gatB, PA4484); Glucokinase (glk, PA3193); Glucose-6-phosphate isomerase (pgi, PA4732); Glutamate synthase [NADPH] large chain (gltB, PA5036); Glutamate synthase [NADPH] small chain (gltD, PA5035); Glutamine synthetase (glnA, PA5119); Glyceraldehyde-3-phosphate dehydrogenase A (gapA, PA3195); Glycolate oxidase subunit glcD (glcD, PA5355); Glyoxylate/hydroxypyruvate reductase B (ghrB, PA2263); Homoserine kinase (thrB, PA5495); Isocitrate dehydrogenase [NADP] (icd, PA2623); Isocitrate lyase (aceA, PA2634); Low specificity L-threonine aldolase (ltaE, PA0902); Lysine-sensitive aspartokinase 3 (lysC, PA0904); Malate synthase G (glcB, PA0482); Malate:quinone oxidoreductase (mqo, PA3452); Molecular chaperone Hsp31 and glyoxalase 3 (hchA, PA1135); NADP-dependent malic enzyme (maeB, PA5046); PTS system N-acetylglucosamine-specific EIICBA component (nagE, PA3761); PTS system fructose-specific EIIBC component (fruA, PA3560); Periplasmic nitrate reductase (napA, PA1174); Phosphate acetyltransferase (pta, PA0835); Phosphoadenosine phosphosulfate reductase (cysH, PA1756); Phosphoenolpyruvate carboxykinase [ATP] (pckA, PA5192); Phosphoenolpyruvate carboxylase (ppc, PA3687); Phosphoenolpyruvate synthase (ppsA, PA1770); Phosphogluconate dehydratase (edd, PA3194); Phosphoglycerate kinase (pgk, PA0552); Phosphoserine aminotransferase (serC, PA3167); Putative xanthine dehydrogenase yagS FAD-binding subunit (yagS, PA1932); Pyridoxine/pyridoxamine 5'-phosphate oxidase (pdxH, PA1049); Pyruvate dehydrogenase E1 component (aceE, PA5015); Pyruvate kinase I (pykF, PA1498); Pyruvate kinase II (pykA, PA4329); Respiratory nitrate reductase 1 alpha chain (narG, PA3875); Respiratory nitrate reductase 1 beta chain (narH, PA3874); Respiratory nitrate reductase 1 gamma chain (narI, PA3872); Ribose-5-phosphate isomerase A (rpiA, PA0330); Ribose-phosphate pyrophosphokinase (prs, PA4670); Ribulose-phosphate 3-epimerase (rpe, PA0607); S-(hydroxymethyl)glutathione dehydrogenase (frmA, PA3629); S-formylglutathione hydrolase yeiG (yeiG, PA3628); Serine acetyltransferase (cysE, PA3816); Serine hydroxymethyltransferase (glyA, PA4602); Succinate-semialdehyde dehydrogenase [NADP+] (gabD, PA0265); Succinyl-CoA ligase [ADP-forming] subunit alpha (sucD, PA1589); Succinyl-CoA ligase [ADP-forming] subunit beta (sucC, PA1588); Succinyl-diaminopimelate desuccinylase (dapE, PA1162); Sulfate adenylyltransferase subunit 1 (cysN, PA4442); Sulfate adenylyltransferase subunit 2 (cysD, PA4443); Sulfite reductase [NADPH] hemoprotein beta-component (cysI, PA1838); Thiosulfate sulfurtransferase glpE (glpE, PA0589); Threonine synthase (thrC, PA3735); Transaldolase B (talB, PA2796); Transketolase 1 (tktA, PA0548); Triosephosphate isomerase (tpiA, PA4748); Xanthine dehydrogenase FAD-binding subunit (xdhB, PA1523); Xanthine dehydrogenase molybdenum-binding subunit (xdhA, PA1524); conserved protein (yjdM, PA0128)

## Metabolites
(2-Naphthyl)methanol; (2S,4S)-4-Hydroxy-2,3,4,5-tetrahydrodipicolinate; (3S)-3-Hydroxyadipyl-CoA; (S)-Lactaldehyde; (S)-Methylmalonic acid semialdehyde; (S)-Ureidoglycolic acid; 1-Hydroxymethylnaphthalene; 2,3-Dihydrodipicolinic acid; 2-Aminobenzoic acid; 2-Dehydro-3-deoxy-L-rhamnonate; 2-Keto-3-deoxy-6-phosphogluconic acid; 2-Naphthaldehyde; 2-Oxo-3-hydroxy-4-phosphobutanoic acid; 2-Phospho-D-glyceric acid; 3-Hydroxyanthranilic acid; 3-Hydroxybutyryl-CoA; 3-Oxoadipyl-CoA; 3-Phospho-D-glycerate; 3-Sulfopyruvic acid; 3-phospho-D-glyceroyl phosphate; 4-Hydroxybenzoic acid; 4-Nitrophenol; 5,10-Methenyltetrahydrofolate; 5,10-Methylene-THF; 5-Amino-6-ribitylamino uracil; 5-Carboxy-2-pentenoyl-CoA; 5-Methyltetrahydrofolic acid; 6-Phosphogluconic acid; 6-Phosphonoglucono-D-lactone; 8-Amino-7-oxononanoate; ADP; Acetaldehyde; Acetic acid; Acetoacetyl-CoA; Acetyl-CoA; Acetylphosphate; Acrylyl-CoA; Adenosine 3',5'-diphosphate; Adenosine monophosphate; Adenosine phosphosulfate; Adenosine triphosphate; Aldehyde; Alpha-D-glucose 6-phosphate; Ammonia; Benzoyl acetyl-CoA; Carbamoylphosphate; Carbon dioxide; Citric acid; Coenzyme A; Crotonoyl-CoA; Cyanide; D-2-Hydroxyglutaric acid; D-Erythrose 4-phosphate; D-Glucose; D-Glyceraldehyde 3-phosphate; D-Lactaldehyde; D-Lactic acid; D-Ribose-5-phosphate; D-Ribulose 5-phosphate; D-Sedoheptulose 7-phosphate; D-Serine; Diaminopimelic acid; Dihydroxyacetone phosphate; Enzyme N6-(dihydrolipoyl)lysine; Ethanol; Ethylphosphonate; Ferricytochrome c; Ferrocytochrome c; Formaldehyde; Formic acid; Fructose 1,6-bisphosphate; Fructose 6-phosphate; Fumaric acid; Gallic acid; Gluconic acid; Gluconolactone; Glucose 1-phosphate; Glucose 6-phosphate; Glutaryl-CoA; Glutathione; Glyceric acid; Glyceric acid 1,3-biphosphate; Glycine; Glycolaldehyde; Glycolate; Glycolic acid; Glyoxylic acid; Hydrogen (gas); Hydrogen carbonate; Hydrogen ion; Hydrogen peroxide; Hydrogen sulfide; Hydroquinone; Hydroxypyruvic acid; Inositol; Isocitric acid; L-Alanine; L-Aspartate-semialdehyde; L-Aspartic acid; L-Aspartyl-4-phosphate; L-Cysteine; L-Glutamate; L-Glutamine; L-Homoserine; L-Lactic acid; L-Lysine; L-Malic acid; L-Serine; L-Threonine; Malonic semialdehyde; Malonyl-CoA; Meso-2,6-Diaminoheptanedioate; Methanol; Myoinositol; N-Succinyl-2-amino-6-ketopimelate; N-Succinyl-L,L-2,6-diaminopimelate; N10-Formyl-THF; NAD; NADH; NADP; NADPH; Nitrate; Nitric oxide; Nitrite; O-Acetylserine; O-Phospho-4-hydroxy-L-threonine; O-Phosphohomoserine; Oxalacetic acid; Oxalosuccinic acid; Oxoglutaric acid; Oxygen; Phosphate; Phosphoadenosine phosphosulfate; Phosphoenolpyruvic acid; Phosphohydroxypyruvic acid; Phosphonoacetate; Phosphoribosyl pyrophosphate; Phosphoserine; Pimeloyl-[acyl-carrier protein]; Propionic acid; Propionyl-CoA; Pyridoxal 5'-phosphate; Pyridoxamine 5'-phosphate; Pyridoxine 5'-phosphate; Pyrophosphate; Pyruvaldehyde; Pyruvic acid; Quinone; S-(Hydroxymethyl)glutathione; S-Formylglutathione; Succinic acid; Succinic acid semialdehyde; Succinyl-CoA; Sulfate; Sulfite; Tetrahydrodipicolinate; Tetrahydrofolic acid; Thiocyanate; Thioredoxin; Thiosulfate; Urea; Uric acid; Water; Xanthine; Xylulose 5-phosphate; alpha-D-Glucose; alpha-Ketoglutarate; b-D-Glucose; beta-D-Fructose 1,6-bisphosphate; beta-D-Fructose 6-phosphate; beta-D-Glucose 6-phosphate; cis-Aconitic acid; p-Aminobenzoic acid

## Reactions of these enzymes among the pathway's metabolites
1. Acetoacetyl-CoA + Coenzyme A => Acetyl-CoA + Succinyl-CoA; enzyme: 3-ketoacyl-CoA thiolase (fadA)
2. Succinyl-CoA + Adenosine diphosphate + Phosphate + ADP => Adenosine triphosphate + Coenzyme A + Succinic acid; enzyme: Succinyl-CoA ligase [ADP-forming] subunit alpha (sucD), Succinyl-CoA ligase [ADP-forming] subunit beta (sucC)
3. Fructose 6-phosphate + Phosphate => Fructose 1,6-bisphosphate + Water; enzyme: Fructose-1,6-bisphosphatase class 1 (fbp)
4. L-Aspartic acid + Adenosine triphosphate => Adenosine diphosphate + L-Aspartyl-4-phosphate + ADP; enzyme: Lysine-sensitive aspartokinase 3 (lysC)
5. 2 Ferricytochrome c + Nitrite + Water <=> Nitrate + 2 Ferrocytochrome c + 2 Hydrogen ion; enzyme: Respiratory nitrate reductase 1 alpha chain (narG)
6. D-Ribose-5-phosphate <=> D-Ribulose 5-phosphate; enzyme: Ribose-5-phosphate isomerase A (rpiA)
7. D-Ribulose 5-phosphate <=> Xylulose 5-phosphate; enzyme: Ribulose-phosphate 3-epimerase (rpe)
8. Xylulose 5-phosphate + D-Ribose-5-phosphate <=> D-Sedoheptulose 7-phosphate + D-Glyceraldehyde 3-phosphate; enzyme: Transketolase 1 (tktA)
9. D-Glyceraldehyde 3-phosphate + NAD + Phosphate => Glyceric acid 1,3-biphosphate + NADH + Hydrogen ion; enzyme: Glyceraldehyde-3-phosphate dehydrogenase A (gapA)
10. Tetrahydrofolic acid + L-Serine <=> 5,10-Methylene-THF + Glycine + Water; enzyme: Serine hydroxymethyltransferase (glyA)
11. Cyanide + Thiosulfate => Thiocyanate + Sulfite + Hydrogen ion; enzyme: Thiosulfate sulfurtransferase glpE (glpE)
12. Sulfite + 3 NADPH + 5 Hydrogen ion => 3 Water + NADP + Hydrogen sulfide; enzyme: Sulfite reductase [NADPH] hemoprotein beta-component (cysI)

Pathway: Microbial metabolism in diverse environments (pae01120)